PDH
Type: complex
Organism: Homo sapiens
Identifier: SIGNOR-C402
Members: PDHX, PDHA1, DLD, DLAT, PDHB, PDHA2

Targets:
PDH (complex) up-regulates the quantity of acetyl-CoA (small molecule) by chemical modification. PMID 29059435